Topotecan (part 8 of 10)
Rattus norvegicus, Comparative Toxicogenomics Database, MeSH D019772

- [Oxaliplatin co-treated with Topotecan] results in increased expression of PRF1 mRNA (PMID 25729387)
- [Oxaliplatin co-treated with Topotecan] results in increased expression of PRICKLE2 mRNA (PMID 25729387)
- [Oxaliplatin co-treated with Topotecan] results in decreased expression of PRIM1 mRNA (PMID 25729387)
- [Oxaliplatin co-treated with Topotecan] results in decreased expression of PRIM2 mRNA (PMID 25729387)
- [Oxaliplatin co-treated with Topotecan] results in decreased expression of PRKAR2A mRNA (PMID 25729387)
- [Oxaliplatin co-treated with Topotecan] results in decreased expression of PRKCB mRNA (PMID 25729387)
- [Oxaliplatin co-treated with Topotecan] results in increased expression of PRKCQ mRNA (PMID 25729387)
- [Oxaliplatin co-treated with Topotecan] results in decreased expression of PRKD3 mRNA (PMID 25729387)
- [Oxaliplatin co-treated with Topotecan] results in decreased expression of PRKDC mRNA (PMID 25729387)
- [Oxaliplatin co-treated with Topotecan] results in decreased expression of PRNP mRNA (PMID 25729387)
- [Oxaliplatin co-treated with Topotecan] results in increased expression of PROCR mRNA (PMID 25729387)
- [Oxaliplatin co-treated with Topotecan] results in increased expression of PRODH2 mRNA (PMID 25729387)
- [Oxaliplatin co-treated with Topotecan] results in increased expression of PROK2 mRNA (PMID 25729387)
- [Oxaliplatin co-treated with Topotecan] results in decreased expression of PROM1 mRNA (PMID 25729387)
- [Oxaliplatin co-treated with Topotecan] results in decreased expression of PRORP mRNA (PMID 25729387)
- [Oxaliplatin co-treated with Topotecan] results in increased expression of PROS1 mRNA (PMID 25729387)
- [Oxaliplatin co-treated with Topotecan] results in increased expression of PROSER2 mRNA (PMID 25729387)
- [Oxaliplatin co-treated with Topotecan] results in decreased expression of PRPF4B mRNA (PMID 25729387)
- [Oxaliplatin co-treated with Topotecan] results in decreased expression of PRPS1 mRNA (PMID 25729387)
- [Oxaliplatin co-treated with Topotecan] results in increased expression of PRR5L mRNA (PMID 25729387)
- [Oxaliplatin co-treated with Topotecan] results in increased expression of PRSS23 mRNA (PMID 25729387)
- [Oxaliplatin co-treated with Topotecan] results in increased expression of PRTFDC1 mRNA (PMID 25729387)
- [Oxaliplatin co-treated with Topotecan] results in increased expression of PRUNE2 mRNA (PMID 25729387)
- [Oxaliplatin co-treated with Topotecan] results in decreased expression of PSAT1 mRNA (PMID 25729387)
- [Oxaliplatin co-treated with Topotecan] results in decreased expression of PSIP1 mRNA (PMID 25729387)
- [Oxaliplatin co-treated with Topotecan] results in decreased expression of PSMC3IP mRNA (PMID 25729387)
- [Oxaliplatin co-treated with Topotecan] results in decreased expression of PSMD1 mRNA (PMID 25729387)
- [Oxaliplatin co-treated with Topotecan] results in decreased expression of PSMD14 mRNA (PMID 25729387)
- [Oxaliplatin co-treated with Topotecan] results in decreased expression of PSMD5 mRNA (PMID 25729387)
- [Oxaliplatin co-treated with Topotecan] results in decreased expression of PSME4 mRNA (PMID 25729387)
- [Oxaliplatin co-treated with Topotecan] results in decreased expression of PSMF1 mRNA (PMID 25729387)
- [Oxaliplatin co-treated with Topotecan] results in decreased expression of PSPC1 mRNA (PMID 25729387)
- [Oxaliplatin co-treated with Topotecan] results in decreased expression of PTDSS2 mRNA (PMID 25729387)
- [Oxaliplatin co-treated with Topotecan] results in increased expression of PTGER2 mRNA (PMID 25729387)
- [Oxaliplatin co-treated with Topotecan] results in increased expression of PTGFRN mRNA (PMID 25729387)
- [Oxaliplatin co-treated with Topotecan] results in increased expression of PTGS2 mRNA (PMID 25729387)
- [Oxaliplatin co-treated with Topotecan] results in increased expression of PTH1R mRNA (PMID 25729387)
- [Oxaliplatin co-treated with Topotecan] results in increased expression of PTK7 mRNA (PMID 25729387)
- [Oxaliplatin co-treated with Topotecan] results in increased expression of PTN mRNA (PMID 25729387)
- [Oxaliplatin co-treated with Topotecan] results in decreased expression of PTPA mRNA (PMID 25729387)
- [Oxaliplatin co-treated with Topotecan] results in increased expression of PTPRCAP mRNA (PMID 25729387)
- [Oxaliplatin co-treated with Topotecan] affects the expression of PTPRD mRNA (PMID 25729387)
- [Oxaliplatin co-treated with Topotecan] results in decreased expression of PTPRE mRNA (PMID 25729387)
- [Oxaliplatin co-treated with Topotecan] results in increased expression of PTPRF mRNA (PMID 25729387)
- [Oxaliplatin co-treated with Topotecan] results in increased expression of PTPRK mRNA (PMID 25729387)
- [Oxaliplatin co-treated with Topotecan] results in increased expression of PTPRZ1 mRNA (PMID 25729387)
- [Oxaliplatin co-treated with Topotecan] results in decreased expression of PTRH2 mRNA (PMID 25729387)
- [Oxaliplatin co-treated with Topotecan] results in decreased expression of PTRHD1 mRNA (PMID 25729387)
- [Oxaliplatin co-treated with Topotecan] results in decreased expression of PTTG1 mRNA (PMID 25729387)
- [Oxaliplatin co-treated with Topotecan] results in decreased expression of PUM1 mRNA (PMID 25729387)
- [Oxaliplatin co-treated with Topotecan] results in decreased expression of PUM2 mRNA (PMID 25729387)
- [Oxaliplatin co-treated with Topotecan] results in increased expression of PVR mRNA (PMID 25729387)
- [Oxaliplatin co-treated with Topotecan] results in increased expression of PXDC1 mRNA (PMID 25729387)
- [Oxaliplatin co-treated with Topotecan] results in increased expression of PXDN mRNA (PMID 25729387)
- [Oxaliplatin co-treated with Topotecan] results in decreased expression of PXK mRNA (PMID 25729387)
- [Oxaliplatin co-treated with Topotecan] results in decreased expression of PXMP4 mRNA (PMID 25729387)
- [Oxaliplatin co-treated with Topotecan] results in increased expression of PYCR1 mRNA (PMID 25729387)
- [Oxaliplatin co-treated with Topotecan] results in decreased expression of QPCT mRNA (PMID 25729387)
- [Oxaliplatin co-treated with Topotecan] results in decreased expression of QSER1 mRNA (PMID 25729387)
- [Oxaliplatin co-treated with Topotecan] results in increased expression of RAB13 mRNA (PMID 25729387)
- [Oxaliplatin co-treated with Topotecan] results in increased expression of RAB20 mRNA (PMID 25729387)
- [Oxaliplatin co-treated with Topotecan] results in increased expression of RAB34 mRNA (PMID 25729387)
- [Oxaliplatin co-treated with Topotecan] results in decreased expression of RAB3IL1 mRNA (PMID 25729387)
- [Oxaliplatin co-treated with Topotecan] results in decreased expression of RABEP1 mRNA (PMID 25729387)
- [Oxaliplatin co-treated with Topotecan] results in increased expression of RAC1 mRNA (PMID 25729387)
- [Oxaliplatin co-treated with Topotecan] results in decreased expression of RACGAP1 mRNA (PMID 25729387)
- [Oxaliplatin co-treated with Topotecan] results in decreased expression of RAD1 mRNA (PMID 25729387)
- [Oxaliplatin co-treated with Topotecan] results in decreased expression of RAD18 mRNA (PMID 25729387)
- [Oxaliplatin co-treated with Topotecan] results in decreased expression of RAD21 mRNA (PMID 25729387)
- [Oxaliplatin co-treated with Topotecan] results in decreased expression of RAD23A mRNA (PMID 25729387)
- [Oxaliplatin co-treated with Topotecan] results in decreased expression of RAD23B mRNA (PMID 25729387)
- [Oxaliplatin co-treated with Topotecan] results in decreased expression of RAD51 mRNA (PMID 25729387)
- [Oxaliplatin co-treated with Topotecan] results in decreased expression of RAD51AP1 mRNA (PMID 25729387)
- [Oxaliplatin co-treated with Topotecan] results in decreased expression of RAD51C mRNA (PMID 25729387)
- [Oxaliplatin co-treated with Topotecan] results in decreased expression of RAD52 mRNA (PMID 25729387)
- [Oxaliplatin co-treated with Topotecan] results in decreased expression of RAD54L mRNA (PMID 25729387)
- [Oxaliplatin co-treated with Topotecan] results in increased expression of RAI14 mRNA (PMID 25729387)
- [Oxaliplatin co-treated with Topotecan] results in decreased expression of RALGAPA1 mRNA (PMID 25729387)
- [Oxaliplatin co-treated with Topotecan] results in decreased expression of RALGAPB mRNA (PMID 25729387)
- [Oxaliplatin co-treated with Topotecan] results in decreased expression of RALGPS2 mRNA (PMID 25729387)
- [Oxaliplatin co-treated with Topotecan] results in increased expression of RAMP2 mRNA (PMID 25729387)
- [Oxaliplatin co-treated with Topotecan] results in increased expression of RAMP3 mRNA (PMID 25729387)
- [Oxaliplatin co-treated with Topotecan] results in increased expression of RAP1GAP2 mRNA (PMID 25729387)
- [Oxaliplatin co-treated with Topotecan] results in decreased expression of RAP1GDS1 mRNA (PMID 25729387)
- [Oxaliplatin co-treated with Topotecan] results in decreased expression of RAPGEF2 mRNA (PMID 25729387)
- [Oxaliplatin co-treated with Topotecan] results in decreased expression of RAPGEF5 mRNA (PMID 25729387)
- [Oxaliplatin co-treated with Topotecan] results in increased expression of RAPH1 mRNA (PMID 25729387)
- [Oxaliplatin co-treated with Topotecan] results in increased expression of RARRES2 mRNA (PMID 25729387)
- [Oxaliplatin co-treated with Topotecan] results in decreased expression of RARS2 mRNA (PMID 25729387)
- [Oxaliplatin co-treated with Topotecan] results in decreased expression of RASA1 mRNA (PMID 25729387)
- [Oxaliplatin co-treated with Topotecan] results in increased expression of RASA4 mRNA (PMID 25729387)
- [Oxaliplatin co-treated with Topotecan] results in increased expression of RASD1 mRNA (PMID 25729387)
- [Oxaliplatin co-treated with Topotecan] results in increased expression of RASGRP3 mRNA (PMID 25729387)
- [Oxaliplatin co-treated with Topotecan] results in increased expression of RASL11B mRNA (PMID 25729387)
- [Oxaliplatin co-treated with Topotecan] results in decreased expression of RASSF6 mRNA (PMID 25729387)
- [Oxaliplatin co-treated with Topotecan] results in decreased expression of RBBP8 mRNA (PMID 25729387)
- [Oxaliplatin co-treated with Topotecan] results in increased expression of RBFOX2 mRNA (PMID 25729387)
- [Oxaliplatin co-treated with Topotecan] results in decreased expression of RBIS mRNA (PMID 25729387)
- [Oxaliplatin co-treated with Topotecan] results in decreased expression of RBL1 mRNA (PMID 25729387)
- [Oxaliplatin co-treated with Topotecan] results in increased expression of RBM11 mRNA (PMID 25729387)
- [Oxaliplatin co-treated with Topotecan] results in decreased expression of RBM43 mRNA (PMID 25729387)
- [Oxaliplatin co-treated with Topotecan] results in decreased expression of RBM47 mRNA (PMID 25729387)
- [Oxaliplatin co-treated with Topotecan] results in decreased expression of RBM6 mRNA (PMID 25729387)
- [Oxaliplatin co-treated with Topotecan] results in decreased expression of RBMS1 mRNA (PMID 25729387)
- [Oxaliplatin co-treated with Topotecan] results in increased expression of RBMS3 mRNA (PMID 25729387)
- [Oxaliplatin co-treated with Topotecan] results in decreased expression of RBMXL1 mRNA (PMID 25729387)
- [Oxaliplatin co-treated with Topotecan] results in increased expression of RBP4 mRNA (PMID 25729387)
- [Oxaliplatin co-treated with Topotecan] results in decreased expression of RBPJ mRNA (PMID 25729387)
- [Oxaliplatin co-treated with Topotecan] results in increased expression of RBPMS mRNA (PMID 25729387)
- [Oxaliplatin co-treated with Topotecan] results in increased expression of RCAN1 mRNA (PMID 25729387)
- [Oxaliplatin co-treated with Topotecan] results in decreased expression of RCC2 mRNA (PMID 25729387)
- [Oxaliplatin co-treated with Topotecan] results in decreased expression of RCHY1 mRNA (PMID 25729387)
- [Oxaliplatin co-treated with Topotecan] results in increased expression of RCN3 mRNA (PMID 25729387)
- [Oxaliplatin co-treated with Topotecan] results in decreased expression of RCSD1 mRNA (PMID 25729387)
- [Oxaliplatin co-treated with Topotecan] results in decreased expression of RDH10 mRNA (PMID 25729387)
- [Oxaliplatin co-treated with Topotecan] results in decreased expression of RDX mRNA (PMID 25729387)
- [Oxaliplatin co-treated with Topotecan] results in increased expression of RECK mRNA (PMID 25729387)
- [Oxaliplatin co-treated with Topotecan] results in increased expression of REEP2 mRNA (PMID 25729387)
- [Oxaliplatin co-treated with Topotecan] results in decreased expression of REEP6 mRNA (PMID 25729387)
- [Oxaliplatin co-treated with Topotecan] results in decreased expression of RELCH mRNA (PMID 25729387)
- [Oxaliplatin co-treated with Topotecan] results in decreased expression of RELN mRNA (PMID 25729387)
- [Oxaliplatin co-treated with Topotecan] results in decreased expression of RERE mRNA (PMID 25729387)
- [Oxaliplatin co-treated with Topotecan] results in increased expression of RET mRNA (PMID 25729387)
- [Oxaliplatin co-treated with Topotecan] results in increased expression of RETREG1 mRNA (PMID 25729387)
- [Oxaliplatin co-treated with Topotecan] results in decreased expression of RETREG3 mRNA (PMID 25729387)
- [Oxaliplatin co-treated with Topotecan] results in decreased expression of REV3L mRNA (PMID 25729387)
- [Oxaliplatin co-treated with Topotecan] results in decreased expression of REXO4 mRNA (PMID 25729387)
- [Oxaliplatin co-treated with Topotecan] results in decreased expression of RFC2 mRNA (PMID 25729387)
- [Oxaliplatin co-treated with Topotecan] results in decreased expression of RFC3 mRNA (PMID 25729387)
- [Oxaliplatin co-treated with Topotecan] results in decreased expression of RFC4 mRNA (PMID 25729387)
- [Oxaliplatin co-treated with Topotecan] results in decreased expression of RFC5 mRNA (PMID 25729387)
- [Oxaliplatin co-treated with Topotecan] results in decreased expression of RFTN1 mRNA (PMID 25729387)
- [Oxaliplatin co-treated with Topotecan] results in decreased expression of RFWD3 mRNA (PMID 25729387)
- [Oxaliplatin co-treated with Topotecan] results in decreased expression of RFX7 mRNA (PMID 25729387)
- [Oxaliplatin co-treated with Topotecan] results in decreased expression of RGCC mRNA (PMID 25729387)
- [Oxaliplatin co-treated with Topotecan] results in increased expression of RGD1309362 mRNA (PMID 25729387)
- [Oxaliplatin co-treated with Topotecan] results in increased expression of RGD1311300 mRNA (PMID 25729387)
- [Oxaliplatin co-treated with Topotecan] results in increased expression of RGL1 mRNA (PMID 25729387)
- [Oxaliplatin co-treated with Topotecan] results in increased expression of RGS1 mRNA (PMID 25729387)
- [Oxaliplatin co-treated with Topotecan] results in decreased expression of RGS12 mRNA (PMID 25729387)
- [Oxaliplatin co-treated with Topotecan] results in increased expression of RGS5 mRNA (PMID 25729387)
- [Oxaliplatin co-treated with Topotecan] results in decreased expression of RHAG mRNA (PMID 25729387)
- [Topotecan co-treated with Oxaliplatin] results in decreased expression of RHAG mRNA (PMID 25729387)
- [Oxaliplatin co-treated with Topotecan] results in decreased expression of RHBDD1 mRNA (PMID 25729387)
- [Oxaliplatin co-treated with Topotecan] results in decreased expression of RHD mRNA (PMID 25729387)
- [Oxaliplatin co-treated with Topotecan] results in decreased expression of RHNO1 mRNA (PMID 25729387)
- [Oxaliplatin co-treated with Topotecan] results in increased expression of RHOB mRNA (PMID 25729387)
- [Oxaliplatin co-treated with Topotecan] results in decreased expression of RHOBTB1 mRNA (PMID 25729387)
- [Oxaliplatin co-treated with Topotecan] results in increased expression of RHOBTB3 mRNA (PMID 25729387)
- [Oxaliplatin co-treated with Topotecan] results in increased expression of RHOC mRNA (PMID 25729387)
- [Oxaliplatin co-treated with Topotecan] results in increased expression of RHOJ mRNA (PMID 25729387)
- [Oxaliplatin co-treated with Topotecan] results in decreased expression of RIF1 mRNA (PMID 25729387)
- [Oxaliplatin co-treated with Topotecan] results in increased expression of RIGI mRNA (PMID 25729387)
- [Oxaliplatin co-treated with Topotecan] results in increased expression of RILPL1 mRNA (PMID 25729387)
- [Oxaliplatin co-treated with Topotecan] results in increased expression of RIN2 mRNA (PMID 25729387)
- [Oxaliplatin co-treated with Topotecan] results in decreased expression of RIN3 mRNA (PMID 25729387)
- [Oxaliplatin co-treated with Topotecan] results in decreased expression of RIPOR2 mRNA (PMID 25729387)
- [Oxaliplatin co-treated with Topotecan] results in decreased expression of RMDN3 mRNA (PMID 25729387)
- [Oxaliplatin co-treated with Topotecan] results in decreased expression of RMND5A mRNA (PMID 25729387)
- [Oxaliplatin co-treated with Topotecan] results in decreased expression of RNASE2 mRNA (PMID 25729387)
- [Oxaliplatin co-treated with Topotecan] results in decreased expression of RNASEH2A mRNA (PMID 25729387)
- [Oxaliplatin co-treated with Topotecan] results in decreased expression of RNASEH2B mRNA (PMID 25729387)
- [Oxaliplatin co-treated with Topotecan] results in increased expression of RND1 mRNA (PMID 25729387)
- [Oxaliplatin co-treated with Topotecan] results in increased expression of RND3 mRNA (PMID 25729387)
- [Oxaliplatin co-treated with Topotecan] results in decreased expression of RNF111 mRNA (PMID 25729387)
- [Oxaliplatin co-treated with Topotecan] results in increased expression of RNF114 mRNA (PMID 25729387)
- [Oxaliplatin co-treated with Topotecan] results in decreased expression of RNF123 mRNA (PMID 25729387)
- [Oxaliplatin co-treated with Topotecan] results in decreased expression of RNF168 mRNA (PMID 25729387)
- [Oxaliplatin co-treated with Topotecan] results in decreased expression of RNF187 mRNA (PMID 25729387)
- [Oxaliplatin co-treated with Topotecan] results in decreased expression of RNF19A mRNA (PMID 25729387)
- [Oxaliplatin co-treated with Topotecan] results in increased expression of RNF213 mRNA (PMID 25729387)
- [Oxaliplatin co-treated with Topotecan] results in increased expression of RNF227 mRNA (PMID 25729387)
- [Oxaliplatin co-treated with Topotecan] results in decreased expression of RNGTT mRNA (PMID 25729387)
- [Oxaliplatin co-treated with Topotecan] results in decreased expression of RNPS1 mRNA (PMID 25729387)
- [Oxaliplatin co-treated with Topotecan] results in decreased expression of RPA2 mRNA (PMID 25729387)
- [Oxaliplatin co-treated with Topotecan] results in decreased expression of RPA3 mRNA (PMID 25729387)
- [Oxaliplatin co-treated with Topotecan] results in decreased expression of RPAP2 mRNA (PMID 25729387)
- [Oxaliplatin co-treated with Topotecan] results in decreased expression of RPF2 mRNA (PMID 25729387)
- [Oxaliplatin co-treated with Topotecan] results in increased expression of RPL39L mRNA (PMID 25729387)
- [Topotecan co-treated with Oxaliplatin] results in increased expression of RPL39L mRNA (PMID 25729387)
- [Oxaliplatin co-treated with Topotecan] results in decreased expression of RPL3L mRNA (PMID 25729387)
- [Oxaliplatin co-treated with Topotecan] results in decreased expression of RPP30 mRNA (PMID 25729387)
- [Oxaliplatin co-treated with Topotecan] results in decreased expression of RPS6KA5 mRNA (PMID 25729387)
- [Oxaliplatin co-treated with Topotecan] results in decreased expression of RRAD mRNA (PMID 25729387)
- [Oxaliplatin co-treated with Topotecan] results in increased expression of RRAS2 mRNA (PMID 25729387)
- [Oxaliplatin co-treated with Topotecan] results in decreased expression of RREB1 mRNA (PMID 25729387)
- [Oxaliplatin co-treated with Topotecan] results in decreased expression of RRM1 mRNA (PMID 25729387)
- [Oxaliplatin co-treated with Topotecan] results in decreased expression of RRM2 mRNA (PMID 25729387)
- [Oxaliplatin co-treated with Topotecan] results in decreased expression of RSBN1 mRNA (PMID 25729387)
- [Oxaliplatin co-treated with Topotecan] results in decreased expression of RSF1 mRNA (PMID 25729387)
- [Oxaliplatin co-treated with Topotecan] results in decreased expression of RSRC1 mRNA (PMID 25729387)
- [Oxaliplatin co-treated with Topotecan] results in increased expression of RT1-BA mRNA (PMID 25729387)
- [Oxaliplatin co-treated with Topotecan] results in increased expression of RT1-CE12 mRNA (PMID 25729387)
- [Oxaliplatin co-treated with Topotecan] results in increased expression of RT1-CE5 mRNA (PMID 25729387)
- [Oxaliplatin co-treated with Topotecan] results in increased expression of RT1-DA mRNA (PMID 25729387)
- [Oxaliplatin co-treated with Topotecan] results in increased expression of RT1-DB1 mRNA (PMID 25729387)
- [Oxaliplatin co-treated with Topotecan] results in increased expression of RT1-EC2 mRNA (PMID 25729387)
- [Oxaliplatin co-treated with Topotecan] results in increased expression of RT1-N3 mRNA (PMID 25729387)
- [Oxaliplatin co-treated with Topotecan] results in increased expression of RT1-S3 mRNA (PMID 25729387)
- [Oxaliplatin co-treated with Topotecan] results in increased expression of RTP4 mRNA (PMID 25729387)
- [Oxaliplatin co-treated with Topotecan] results in decreased expression of RUNX1 mRNA (PMID 25729387)
- [Oxaliplatin co-treated with Topotecan] results in decreased expression of RUVBL1 mRNA (PMID 25729387)
- [Oxaliplatin co-treated with Topotecan] results in decreased expression of RYK mRNA (PMID 25729387)
- [Oxaliplatin co-treated with Topotecan] results in increased expression of S100A13 mRNA (PMID 25729387)
- [Oxaliplatin co-treated with Topotecan] results in increased expression of S100A16 mRNA (PMID 25729387)
- [Oxaliplatin co-treated with Topotecan] results in increased expression of S1PR1 mRNA (PMID 25729387)
- [Oxaliplatin co-treated with Topotecan] results in increased expression of S1PR3 mRNA (PMID 25729387)
- [Oxaliplatin co-treated with Topotecan] results in increased expression of SAMD9 mRNA (PMID 25729387)
- [Oxaliplatin co-treated with Topotecan] results in increased expression of SAMSN1 mRNA (PMID 25729387)
- [Oxaliplatin co-treated with Topotecan] results in decreased expression of SAPCD2 mRNA (PMID 25729387)
- [Oxaliplatin co-treated with Topotecan] results in increased expression of SAT1 mRNA (PMID 25729387)
- [Oxaliplatin co-treated with Topotecan] results in decreased expression of SATB1 mRNA (PMID 25729387)
- [Oxaliplatin co-treated with Topotecan] results in decreased expression of SCAF11 mRNA (PMID 25729387)
- [Oxaliplatin co-treated with Topotecan] results in decreased expression of SCAF8 mRNA (PMID 25729387)
- [Oxaliplatin co-treated with Topotecan] results in decreased expression of SCARB1 mRNA (PMID 25729387)
- [Oxaliplatin co-treated with Topotecan] results in increased expression of SCARB2 mRNA (PMID 25729387)
- [Oxaliplatin co-treated with Topotecan] results in decreased expression of SCFD1 mRNA (PMID 25729387)
- [Oxaliplatin co-treated with Topotecan] results in decreased expression of SCLT1 mRNA (PMID 25729387)
- [Oxaliplatin co-treated with Topotecan] results in increased expression of SCN7A mRNA (PMID 25729387)
- [Oxaliplatin co-treated with Topotecan] results in decreased expression of SCOC mRNA (PMID 25729387)
- [Oxaliplatin co-treated with Topotecan] results in increased expression of SDC1 mRNA (PMID 25729387)
- [Oxaliplatin co-treated with Topotecan] results in increased expression of SDC2 mRNA (PMID 25729387)
- [Oxaliplatin co-treated with Topotecan] results in increased expression of SDC4 mRNA (PMID 25729387)
- [Oxaliplatin co-treated with Topotecan] results in decreased expression of SEC14L2 mRNA (PMID 25729387)
- [Oxaliplatin co-treated with Topotecan] results in decreased expression of SEC24B mRNA (PMID 25729387)
- [Oxaliplatin co-treated with Topotecan] results in decreased expression of SEC24D mRNA (PMID 25729387)
- [Oxaliplatin co-treated with Topotecan] results in decreased expression of SELENBP1 mRNA (PMID 25729387)
- [Oxaliplatin co-treated with Topotecan] results in decreased expression of SELENOI mRNA (PMID 25729387)
- [Oxaliplatin co-treated with Topotecan] results in increased expression of SELENOM mRNA (PMID 25729387)
- [Oxaliplatin co-treated with Topotecan] results in increased expression of SELENOW mRNA (PMID 25729387)
- [Oxaliplatin co-treated with Topotecan] results in decreased expression of SEMA4B mRNA (PMID 25729387)
- [Oxaliplatin co-treated with Topotecan] results in increased expression of SEMA4F mRNA (PMID 25729387)
- [Oxaliplatin co-treated with Topotecan] results in increased expression of SEMA6D mRNA (PMID 25729387)
- [Oxaliplatin co-treated with Topotecan] results in decreased expression of SENP5 mRNA (PMID 25729387)
- [Oxaliplatin co-treated with Topotecan] results in decreased expression of SENP6 mRNA (PMID 25729387)
- [Oxaliplatin co-treated with Topotecan] results in decreased expression of SENP7 mRNA (PMID 25729387)
- [Oxaliplatin co-treated with Topotecan] results in decreased expression of SEPHS1 mRNA (PMID 25729387)
- [Oxaliplatin co-treated with Topotecan] results in increased expression of SEPTIN4 mRNA (PMID 25729387)
- [Oxaliplatin co-treated with Topotecan] results in decreased expression of SEPTIN8 mRNA (PMID 25729387)
- [Oxaliplatin co-treated with Topotecan] results in decreased expression of SERGEF mRNA (PMID 25729387)
- [Oxaliplatin co-treated with Topotecan] results in decreased expression of SERINC5 mRNA (PMID 25729387)
- [Oxaliplatin co-treated with Topotecan] results in increased expression of SERPINB11 mRNA (PMID 25729387)
- [Oxaliplatin co-treated with Topotecan] results in increased expression of SERPINB1A mRNA (PMID 25729387)
- [Oxaliplatin co-treated with Topotecan] results in increased expression of SERPINB2 mRNA (PMID 25729387)
- [Oxaliplatin co-treated with Topotecan] results in increased expression of SERPINB6 mRNA (PMID 25729387)
- [Oxaliplatin co-treated with Topotecan] results in increased expression of SERPINB6B mRNA (PMID 25729387)
- [Oxaliplatin co-treated with Topotecan] results in increased expression of SERPINB9 mRNA (PMID 25729387)
- [Oxaliplatin co-treated with Topotecan] results in increased expression of SERPINE1 mRNA (PMID 25729387)
- [Oxaliplatin co-treated with Topotecan] results in increased expression of SERPINF1 mRNA (PMID 25729387)
- [Oxaliplatin co-treated with Topotecan] results in increased expression of SERPING1 mRNA (PMID 25729387)
- [Oxaliplatin co-treated with Topotecan] results in increased expression of SERPINH1 mRNA (PMID 25729387)
- [Oxaliplatin co-treated with Topotecan] results in increased expression of SERPINI1 mRNA (PMID 25729387)
- [Oxaliplatin co-treated with Topotecan] results in increased expression of SERTAD1 mRNA (PMID 25729387)
- [Oxaliplatin co-treated with Topotecan] results in increased expression of SESN2 mRNA (PMID 25729387)
- [Oxaliplatin co-treated with Topotecan] results in decreased expression of SETD2 mRNA (PMID 25729387)
- [Oxaliplatin co-treated with Topotecan] results in increased expression of SFRP1 mRNA (PMID 25729387)
- [Oxaliplatin co-treated with Topotecan] results in decreased expression of SFRP4 mRNA (PMID 25729387)
- [Oxaliplatin co-treated with Topotecan] results in increased expression of SGCE mRNA (PMID 25729387)
- [Oxaliplatin co-treated with Topotecan] results in decreased expression of SGMS1 mRNA (PMID 25729387)
